Regulated entity: MARK4
Type: protein
Organism: Homo sapiens
Identifier: Q96L34
Protein name: MAP/microtubule affinity-regulating kinase 4

Curated causal relations that act on it:
- STK11 (Serine/threonine-protein kinase STK11) up-regulates MARK4 by phosphorylation at Thr214 (TLGSKLDtFCGSPPY).
  Evidence (PMID 14976552; Homo sapiens): Lkb1 is a master kinase that activates 13 kinases of the ampk subfamily, including mark/par-1we recently demonstrated that the lkb1 tumour suppressor kinase, in complex with the pseudokinase strad and the scaffolding protein mo25, phosphorylates and activates amp-activated protein kinase (ampk). A total of 12 human kinases (nuak1, nuak2, brsk1, brsk2, qik, qsk, sik, mark1, mark2, mark3, mark4 and melk) are related to ampk. Here we demonstrate that lkb1 can phosphorylate the t-loop of all the members of this subfamily, apart from melk, increasing their activity >50-fold